Ortholog: phosphoribosylformylglycinamidine synthase
KEGG ortholog K01952
Symbol: PFAS, purL
EC: 6.3.5.3

Reactions catalysed:
  ATP + 5'-Phosphoribosyl-N-formylglycinamide + L-Glutamine + H2O <=> ADP + Orthophosphate + 2-(Formamido)-N1-(5'-phosphoribosyl)acetamidine + L-Glutamate (R04463)

Pathways:
  Purine metabolism (map00230)
  Metabolic pathways (map01100)
  Biosynthesis of secondary metabolites (map01110)

Modules:
  De novo purine biosynthesis, PRPP + glutamine => IMP (M00048)

Functional classification:
  Enzymes > 6. Ligases > 6.3  Forming carbon-nitrogen bonds > 6.3.5  Carbon-nitrogen ligases with glutamine as amido-N-donor > 6.3.5.3  phosphoribosylformylglycinamidine synthase

Genes in model organisms:
  Homo sapiens (human): PFAS
  Mus musculus (house mouse): Pfas
  Drosophila melanogaster (fruit fly): Pfas
  Caenorhabditis elegans (nematode): pfas-1
  Saccharomyces cerevisiae (budding yeast): ADE6
  Arabidopsis thaliana (thale cress): PUR4
  Escherichia coli K-12 MG1655: purL
  Rattus norvegicus (rat): Pfas
  Danio rerio (zebrafish): pfas
  Schizosaccharomyces pombe (fission yeast): ade3
  Oryza sativa japonica (Japanese rice): 107277292, 4324899
  Pseudomonas aeruginosa PAO1: purL

Cross-references:
  COG: COG0046 COG0047
  GO: 0004642

References:
  Patterson D et al. Human phosphoribosylformylglycineamide amidotransferase (FGARAT): regional mapping, complete coding sequence, isolation of a functional genomic clone, and DNA sequence analysis. Gene 239:381-91 (1999) doi:10.1016/S0378-1119(99)00378-9
  Schendel FJ et al. Formylglycinamide ribonucleotide synthetase from Escherichia coli: cloning, sequencing, overproduction, isolation, and characterization. Biochemistry 28:2459-71 (1989) PMID:2659070
